CENPB
Organism: Homo sapiens
Identifier: P07199
Protein name: Major centromere autoantigen B

Regulation collected from pathway and interaction resources:
- FOXM1 (Forkhead box protein M1) activates CENPB [SPIKE, Wang; PMID 16314512, 17018632]
- Transcription factors without a cited paper, each regulates transcription of CENPB: FOXM1 [TFe, DoRothEA confidence A]
- Binding partners, no direction known: CENPB [HINT, HPRD; PMID 14522975]; CSNK2B [HINT, IntAct; PMID 35271311, 21900206]; GFI1B [HPRD, SPIKE; PMID 16713569]; HAND2 [HPRD, SPIKE; PMID 11812799, 16713569]; PARP1 [HPRD, SPIKE; PMID 12011073, 16713569]; PARP2 [HPRD, SPIKE; PMID 12217960, 16713569]

Intercellular roles and location: intracellular